# discoidin, CUB and LCCL domain-containing protein
KEGG ortholog K24794
Symbol: DCBLD

Functional classification:
- KEGG Orthology (KO) > Brite Hierarchies > Protein families: signaling and cellular processes > Domain-containing proteins not elsewhere classified
- Domain-containing proteins not elsewhere classified > Other domain-containing proteins > CUB domain-containing proteins

Genes in model organisms:
- Homo sapiens (human): DCBLD2, DCBLD1
- Mus musculus (house mouse): Dcbld1, Dcbld2
- Rattus norvegicus (rat): Dcbld2
- Danio rerio (zebrafish): si:dkey-34d22.1, dcbld2, dcbld1

References:
- Kobuke K et al. ESDN, a novel neuropilin-like membrane protein cloned from vascular cells with the longest secretory signal sequence among eukaryotes, is up-regulated after vascular injury. J Biol Chem 276:34105-14 (2001) doi:10.1074/jbc.M105293200
- Schmoker AM et al. Dynamic multi-site phosphorylation by Fyn and Abl drives the interaction between CRKL and the novel scaffolding receptors DCBLD1 and DCBLD2. Biochem J 474:3963-3984 (2017) doi:10.1042/BCJ20170615
